PLSCR1: innate immunity interactions
Curated in InnateDB. Organism: Homo sapiens.

APP physically associates with PLSCR1 (physical association). protein array, PMID 21832049